A pathway in Escherichia coli.

Interactions:
- MurNAc => MurNAc 6-phosphate (catalysed by TonB-dependent uptake?, murP)
- MurNAc 6-phosphate => GlcNAc-6-P (catalysed by murQ)
- GlcNAc-6-P => D-glucosamine-6-phosphate (catalysed by nagA)
- D-glucosamine-6-phosphate => Fructose-6-phosphate (catalysed by nagB)
- D-glucosamine-6-phosphate <=> Glucosamine-1P (catalysed by glmM)
- Fructose-6-phosphate + glutamine => D-glucosamine-6-phosphate (catalysed by glmS)
- Glucosamine-1P + Acetyl-CoA => N-acetylglucosamine-1-phosphate (catalysed by glmU)
- N-acetylglucosamine-1-phosphate + UTP => UDP-GlcNAc (catalysed by glmU)
- UDP-GlcNAc + phosphoenolpyruvate => UDP-GlcNAc-enolpyruvate (catalysed by murA)
- UDP-GlcNAc-enolpyruvate + NADPH => UDP-MurNAc (catalysed by murB)
- UDP-MurNAc + L-alanine => UDP-MurNAc-L-Ala (catalysed by murC)
- UDP-MurNAc-L-Ala + D-glutamate => UDP-MurNAc-L-Ala-D-Glu (catalysed by murD)
- UDP-MurNAc-L-Ala-D-Glu + Diaminopimelic acid => UDP-MurNAc-L-Ala-gamma-D-Glu-meso-DAP (catalysed by murE)
- UDP-MurNAc-L-Ala-gamma-D-Glu-meso-DAP + D-Ala-D-Ala => UDP-MurNAc-L-Ala-gamma-D-Glu-meso-DAP-D-Ala-D-Ala (catalysed by murF)
- UDP-MurNAc-L-Ala-gamma-D-Glu-meso-DAP-D-Ala-D-Ala + Undecaprenyl phosphate => UND-PP-MurNAc-L-Ala-D-Glu-meso-DAP-D-Ala-D-Ala (catalysed by mraY)
- UND-PP-MurNAc-L-Ala-D-Glu-meso-DAP-D-Ala-D-Ala => Undecaprenyl-diphospho-N-acetylmuramoyl-(N-acetylglucosamine)-L-alanyl-D-glutamyl-meso-2,6-diaminopimeloyl-D-alanyl-D-alanine (catalysed by murG)
- Undecaprenyl-diphospho-N-acetylmuramoyl-(N-acetylglucosamine)-L-alanyl-D-glutamyl-meso-2,6-diaminopimeloyl-D-alanyl-D-alanine => Peptidoglycan Layer (catalysed by Penicillin-binding protein 2 (Peptidoglycan D,D-transpeptidase MrdA}, Penicillin-binding protein 3 (Peptidoglycan D,D-transpeptidase FtsI), murJ, Penicillin-binding protein 1A (mrcA), Penicillin-binding protein 1C (pbpC), mtgA, ftsW, Penicillin-binding protein 1B (mrcB), additional periplasmic enzymes (synthesis); dashed line)
- Peptidoglycan Layer => GlcNAc-1,6-anhMurNAc-L-Ala-gamma-D-Glu-meso-DAP-D-Ala (catalysed by additional periplasmic enzymes (degradation); dashed line)
- GlcNAc-1,6-anhMurNAc-L-Ala-gamma-D-Glu-meso-DAP-D-Ala => GlcNAc-1,6-anhMurNAc-L-Ala-gamma-D-Glu-meso-DAP-D-Ala (catalysed by ampG; dashed line)
- GlcNAc-1,6-anhMurNAc-L-Ala-gamma-D-Glu-meso-DAP-D-Ala => anhMurNAc-L-Ala-gamma-D-Glu-meso-DAP-D-Ala + GlcNAc (catalysed by nagZ)
- anhMurNAc-L-Ala-gamma-D-Glu-meso-DAP-D-Ala => 1,6-anhMurNAc + L-Ala-gamma-D-Glu-meso-DAP-D-Ala (catalysed by 1,6-anhydro-N-acetylmuramyl-L-alanine amidase (AmpD))
- 1,6-anhMurNAc => MurNAc 6-phosphate (catalysed by anmK)
- L-Ala-gamma-D-Glu-meso-DAP-D-Ala => L-Ala-gamma-D-Glu-meso-DAP + D-Ala (catalysed by Murein tetrapeptide carboxypeptidase (LdcA))
- L-Ala-gamma-D-Glu-meso-DAP + UDP-MurNAc => UDP-MurNAc-L-Ala-gamma-D-Glu-meso-DAP (catalysed by mpl)
- L-glutamate <=> D-glutamate (catalysed by murI)
- GlcNAc => GlcNAc-6-P (catalysed by nagK)
- L-alanine <=> D-alanine (catalysed by alr, dadX)
- D-alanine => D-Ala-D-Ala (catalysed by ddlB)
- Undecaprenyl pyrophosphate => Undecaprenyl phosphate (catalysed by Undecaprenyl-diphosphatase (bacA))

Genes and proteins (35): glmS, glmU, glmM, murF, pbpC, mrcB, bacA, mrcA, mrdA, ftsI, murE, murD, murC, murB, murA, murG, mraY, ddlB, dadX, alr, murI, ampG, mpl, murJ, ftsW, mtgA, murP, anmK, murQ, nagA, nagB, nagK, nagZ, ampD, ldcA

Metabolites: anhMurNAc-L-Ala-gamma-D-Glu-meso-DAP-D-Ala, D-Ala, glutamine, L-Ala-gamma-D-Glu-meso-DAP-D-Ala, D-glucosamine-6-phosphate, UDP-MurNAc-L-Ala, L-glutamate, D-Ala-D-Ala, Diaminopimelic acid, L-alanine, Undecaprenyl-diphospho-N-acetylmuramoyl-(N-acetylglucosamine)-L-alanyl-D-glutamyl-meso-2,6-diaminopimeloyl-D-alanyl-D-alanine, UTP, D-alanine, Undecaprenyl phosphate, Glucosamine-1P, UND-PP-MurNAc-L-Ala-D-Glu-meso-DAP-D-Ala-D-Ala, UDP-MurNAc-L-Ala-D-Glu, Undecaprenyl pyrophosphate, Fructose-6-phosphate, D-glutamate, UDP-MurNAc-L-Ala-gamma-D-Glu-meso-DAP, UDP-GlcNAc, UDP-MurNAc, UDP-MurNAc-L-Ala-gamma-D-Glu-meso-DAP-D-Ala-D-Ala, phosphoenolpyruvate, UDP-GlcNAc-enolpyruvate, NADPH, N-acetylglucosamine-1-phosphate, Peptidoglycan Layer, Acetyl-CoA, GlcNAc-6-P, MurNAc 6-phosphate, GlcNAc-1,6-anhMurNAc-L-Ala-gamma-D-Glu-meso-DAP-D-Ala, MurNAc, 1,6-anhMurNAc, GlcNAc, L-Ala-gamma-D-Glu-meso-DAP

Pathway name: Peptidoglycan cytoplasmic synthesis and recycling pathways
Organism: Escherichia coli. WikiPathways WP5060.
Classified as: peptidoglycan biosynthetic pathway

PG cytoplasmic synthesis and recycling pathways in *E. coli*. The cytoplasmic pathways only. Membrane & periplasmic pathways are incomplete.

Diagram labels: Extracellular Space; Periplasm; Cytoplasm
References:
- Christoph Mayer et al. (2019) Bacteria's different ways to recycle their own cell wall Int J Med Microbiol.. PMID 31296364
- Hélène Barreteau et al. (2008) Cytoplasmic steps of peptidoglycan biosynthesis FEMS Microbiol Rev.. PMID 18266853